FBXO6: innate immunity interactions
Curated in InnateDB. Organism: Homo sapiens.

- CUL1 interacts with FBXO6 (physical association). anti tag coimmunoprecipitation, fibroblast, kidney, PMID 17494702; affinity chromatography technology, PMID 21640084; affinity chromatography technology, PMID 17494702; affinity chromatography technology, PMID 18203720; affinity chromatography technology, PMID 22268729; affinity chromatography technology, PMID 17215248; anti tag coimmunoprecipitation, PMID 23108047
- Complex of 4 interactors (physical association). anti tag coimmunoprecipitation, fibroblast, kidney, PMID 18203720
- SKP1 interacts with FBXO6 (physical association). anti tag coimmunoprecipitation, fibroblast, kidney, PMID 17494702; affinity chromatography technology, PMID 17494702; affinity chromatography technology, PMID 21640084; affinity chromatography technology, PMID 18203720; affinity chromatography technology, PMID 22268729; affinity chromatography technology, PMID 17215248